Pathway: xylan degradation
Organism: Aspergillus ficuum

Class: Glycan degradation

Member: Acetylxylan esterase A, gene axeA, UniProt Q96W96, EC 3.1.1.72
  Deacetylation of xylans and xylo-oligosaccharides.
  Location: Secreted
